Jerby2010_Liver_Metabolism (BioModels MODEL1009150002): Alanine and Aspartate Metabolism
Organism: an unnamed organism
10 reactions and 13 genes.

1. alanine-glyoxylate transaminase (irreversible), (peroxisomal), EC 2.6.1.44
   L-Alanine + Glyoxylate → Glycine + Pyruvate  (peroxisome)
   Genes: 189.1

2. N-Acetyl-L-aspartate amidohydrolase, EC 3.5.1.14, 3.5.1.15
   N-Acetyl-L-aspartate + H2O → Acetate + L-Aspartate  (cytoplasm)
   Genes: (443.1) or (91703.1)

3. aspartate transaminase, EC 2.6.1.1
   2-Oxoglutarate + L-Aspartate ⇌ L-Glutamate + Oxaloacetate  (cytoplasm)
   Genes: 2805.1

4. argininosuccinate synthase, EC 6.3.4.5
   L-Aspartate + ATP + L-Citrulline → AMP + N(omega)-(L-Arginino)succinate + H+ + Diphosphate  (cytoplasm)
   Genes: (445.1) or (445.2)

5. argininosuccinate lyase, EC 4.3.2.1
   N(omega)-(L-Arginino)succinate ⇌ L-Arginine + Fumarate  (cytoplasm)
   Genes: 435.1

6. asparagine synthase (glutamine-hydrolysing), EC 6.3.5.4
   L-Aspartate + ATP + L-Glutamine + H2O → AMP + L-Asparagine + L-Glutamate + H+ + Diphosphate  (cytoplasm)
   Genes: (440.1) or (440.3) or (440.2)

7. L-asparaginase (mitochondrial), EC 3.5.1.1, 3.5.1.38, 3.5.5.4
   L-Asparagine + H2O → L-Aspartate + Ammonium  (mitochondrion)
   Genes: 80150.1

8. aspartate N-acetyltransferase, mitochondrial, EC 2.3.1.17
   Acetyl-CoA + L-Aspartate → N-Acetyl-L-aspartate + CoA + H+  (mitochondrion)

9. aspartate transaminase, EC 2.6.1.1
   2-Oxoglutarate + L-Aspartate ⇌ L-Glutamate + Oxaloacetate  (mitochondrion)
   Genes: 2806.1

10. alanine racemase, EC 5.1.1.1
   L-Alanine ⇌ D-Alanine  (cytoplasm)
   Genes: 11212.1

Genes: 189.1, 2806.1, 2805.1, 443.1, 91703.1, 435.1, 445.1, 445.2, 80150.1, 11212.1, 440.1, 440.3, 440.2